hydrogen dehydrogenase
Rhea reaction RHEA:24636

Enzyme classification: EC 1.12.1.2, hydrogen dehydrogenase; EC 1.12.1.5, hydrogen dehydrogenase [NAD(P)(+)]
Equation: H2 + NAD(+) = NADH + H(+)
Participants:
- H2 [dihydrogen]: CHEBI:18276; formula H2, charge 0; SMILES [H][H]
- NAD(+) [NAD(1−)]: CHEBI:57540; formula C21H26N7O14P2, charge -1; SMILES NC(=O)c1ccc[n+]([C@@H]2O[C@H](COP(=O)([O-])OP(=O)([O-])OC[C@H]3O[C@@H](n4cnc5c(N)ncnc54)[C@H](O)[C@@H]3O)[C@@H](O)[C@H]2O)c1
- NADH [NADH(2−)]: CHEBI:57945; formula C21H27N7O14P2, charge -2; SMILES NC(=O)C1=CN([C@@H]2O[C@H](COP(=O)([O-])OP(=O)([O-])OC[C@H]3O[C@@H](n4cnc5c(N)ncnc54)[C@H](O)[C@@H]3O)[C@@H](O)[C@H]2O)C=CC1
- H(+) [hydron]: CHEBI:15378; formula H, charge 1; SMILES [H+]
Reaction SMILES (left to right): [H][H].NC(=O)C1=CC=C[N+]([C@@H]2O[C@H](COP(=O)([O-])OP(=O)([O-])OC[C@H]3O[C@@H](N4C=NC5=C4N=CN=C5N)[C@H](O)[C@@H]3O)[C@@H](O)[C@H]2O)=C1>>NC(=O)C1=CN([C@@H]2O[C@H](COP(=O)([O-])OP(=O)([O-])OC[C@H]3O[C@@H](N4C=NC5=C4N=CN=C5N)[C@H](O)[C@@H]3O)[C@@H](O)[C@H]2O)C=CC1.[H+]
Status: approved, chemically balanced.
Gene Ontology function: GO:0047985 hydrogen dehydrogenase activity
Cross-references: MetaCyc HYDROGEN-DEHYDROGENASE-RXN; KEGG R00700; MetaCyc RXN-13947

Enzymes curated in Swiss-Prot (11 proteins, 4 organisms):
- Aromatoleum aromaticum (strain DSM 19018 / LMG 30748 / EbN1) (Azoarcus sp. (strain EbN1)): aorB, Aldehyde oxidoreductase tungsten-binding subunit AorB (Q5P143; experimental; PMID:35874620)
- Pyrococcus furiosus (strain ATCC 43587 / DSM 3638 / JCM 8422 / Vc1): shyA, Sulfhydrogenase 2 subunit alpha (E7FHC4; experimental; PMID:10714990, PMID:11265463); shyD, Sulfhydrogenase 2 subunit delta (E7FHF8; experimental; PMID:10714990, PMID:11265463)
- Cupriavidus necator (strain ATCC 17699 / DSM 428 / KCTC 22496 / NCIMB 10442 / H16 / Stanier 337) (Ralstonia eutropha): hoxF, NAD-reducing hydrogenase HoxS subunit alpha (P22317); hoxU, NAD-reducing hydrogenase HoxS subunit gamma (P22318); hoxY, NAD-reducing hydrogenase HoxS subunit delta (P22319); hoxH, NAD-reducing hydrogenase HoxS subunit beta (P22320)
- Rhodococcus opacus (Nocardia opaca): hoxF, NAD-reducing hydrogenase HoxS subunit alpha (P22658); hoxU, NAD-reducing hydrogenase HoxS subunit gamma (P22659); hoxY, NAD-reducing hydrogenase HoxS subunit delta (P22660); hoxH, NAD-reducing hydrogenase HoxS subunit beta (P22661)

Literature: PMID:12399498, PMID:2643385, PMID:10714990, PMID:11265463
